Biosynthesis of cephamycin C in Streptomyces clavuligerus ATCC 27064

Organism: Streptomyces clavuligerus ATCC 27064 (NCBI taxon 1901)
Biosynthetic class: NRPS, Type I
Locus: DS570624.1, positions 142995-177446. Evidence linking the locus to the compound: Knock-out studies; Enzymatic assays; Heterologous expression
Annotation: completeness complete, quality questionable.

Compounds
- cephamycin C: C16H22N4O9S, 446.1107 Da; SMILES CO[C@]1(NC(=O)CCCC(N)C(O)=O)C2SCC(COC(N)=O)=C(N2C1=O)C(O)=O; bioactivity: antibacterial, inhibitor; database ids npatlas:NPA08205

Genes, in cluster order
- SSCG_00130 (EDY47102.1; 332 aa, + strand): beta-lactamase. predicted role: resistance
- SSCG_00131 (EDY47103.1; 693 aa, - strand): D-alanyl-D-alanine carboxypeptidase
- SSCG_00132 (EDY47104.1; 489 aa, - strand): cephamycin export protein cmcT. predicted role: transport
- SSCG_00133 (EDY47105.1; 512 aa, - strand): aldehyde dehydrogenase. predicted role: biosynthetic, additional; domains Aldedh
- SSCG_00134 (EDY47106.1; 311 aa, - strand): deacetoxycephalosporin C synthetase. predicted role: biosynthetic, additional; domains 2OG-FeII_Oxy
- SSCG_00135 (EDY47107.1; 398 aa, - strand): isopenicillin N epimerase. predicted role: biosynthetic, additional; domain order Aminotran_5
- SSCG_00136 (EDY47108.1; 39 aa, - strand): hypothetical protein
- SSCG_00137 (EDY47109.1; 236 aa, + strand): conserved hypothetical protein
- SSCG_00138 (EDY47110.1; 310 aa, + strand): 7-alpha-cephem-methoxylase P8 chain
- SSCG_00139 (EDY47111.1; 318 aa, + strand): deacetoxycephalosporin C hydroxylase. predicted role: biosynthetic, additional; domains 2OG-FeII_Oxy
- SSCG_00140 (EDY47112.1; 521 aa, + strand): 3'-hydroxymethylcephem-O-carbamoyltransferase. predicted role: biosynthetic, additional; domains Carbam_trans_N
- SSCG_00141 (EDY47113.1; 262 aa, + strand): positive regulator. predicted role: regulatory
- SSCG_00142 (EDY47114.1; 58 aa, - strand): hypothetical protein
- SSCG_00143 (EDY47115.1; 338 aa, + strand): secreted protein
- SSCG_00144 (EDY47116.1; 182 aa, + strand): BLP
- SSCG_00145 (EDY47117.1; 457 aa, + strand): L-lysine-epsilon aminotransferase. predicted role: biosynthetic, additional; domain order Aminotran_3
- SSCG_00146 (EDY47118.1; 3753 aa, + strand): N-(5-amino-5-carboxypentanoyl)-L-cysteinyl-D- valine synthase. predicted role: biosynthetic; domain order AMP-binding - PCP - Condensation_DCL - AMP-binding - PCP - Condensation_LCL - AMP-binding - PCP - Epimerization - Thioesterase
- SSCG_00147 (EDY47119.1; 329 aa, + strand): isopenicillin N synthetase. predicted role: biosynthetic, additional; domains 2OG-FeII_Oxy
- SSCG_00148 (EDY47121.1; 551 aa, - strand): secreted penicillin binding protein

Assembly line
Module 0 on SSCG_00146 (NRPS type1): adenylation selecting 2-aminoadipic acid [Activity assay]
Module 1 on SSCG_00146 (NRPS type1): condensation (DCL) - adenylation selecting cysteine [Activity assay]
Module 2 on SSCG_00146 (NRPS type1): condensation (LCL) - adenylation selecting valine [Activity assay] - epimerase

References: PMID 3130293, PMID 1547956, PMID 1476443, PMID 8652114, PMID 8892828, PMID 9696752, PMID 10629179, PMID 11882698, PMID 15583166, PMID 17573474